putrescine aminotransferase (Putrescine aminotransferase, patA, UniProt P42588)

Organism: Escherichia coli K-12
EC: 2.6.1.82

Reactions catalysed:
Putrescine + Oxoglutaric acid => L-Glutamic acid + 4-Aminobutyraldehyde
Putrescine + Oxoglutaric acid <=> L-Glutamic acid + 1-Pyrroline + Water

Function:
Involved in transaminase activity. Catalyzes the aminotransferase reaction from putrescine to 2-oxoglutarate, leading to glutamate and 4-aminobutanal, which spontaneously cyclizes to form 1-pyrroline. Is also able to transaminate cadaverine and, in lower extent, spermidine, but not ornithine. Alpha-ketobutyrate and pyruvate can also act as amino acceptors, although much less efficiently.